hamp (ZFIN:ZDB-GENE-050726-1)
Organism: Danio rerio
Type: Gene Ontology causal activity model

Annotated activities:
- hamp has lipopolysaccharide binding [PMID 24787654]
- hamp has lipoteichoic acid binding [PMID 24787654]
- hamp acts causally upstream of or within multicellular organismal-level iron ion homeostasis [PMID 27233600]
- hamp acts causally upstream of or within defense response to Gram-positive bacterium [PMID 24787654]
- hamp acts causally upstream of or within cellular response to progesterone stimulus [PMID 26657863]
- hamp acts causally upstream of or within defense response to Gram-negative bacterium [PMID 24787654]
- hamp acts causally upstream of or within antibacterial innate immune response [PMID 28655927]
- hamp acts causally upstream of or within response to bacterium [PMID 16630661]
- hamp acts causally upstream of or within cellular response to steroid hormone stimulus [PMID 26657863]
- hamp has peptidoglycan binding [PMID 24787654]